Organism: Homo sapiens

Regulation collected from pathway and interaction resources:
TM9SF4 (Transmembrane 9 superfamily member 4) activates [this gene product] [SIGNOR; PMID 25659576]
AR (Androgen receptor) regulates transcription of [this gene product] [HTRIdb; PMID 20610535]
Binding partners, no direction known: ATP6V1E1 [BioGRID, HINT, HPRD; PMID 12163484, 33065002, 35271311, 35672408, 35994636]; ETHE1 [HPRD, SPIKE; PMID 16169070]

Intercellular roles and location: intracellular, receptor

Target: ATP6V1H
Identifier: Q9UI12
Protein name: V-type proton ATPase subunit H